Organism: Homo sapiens
Source: TRRUST v2
Content: regulatory links found by sentence-based text mining and checked by hand

Activated targets (3):
- USP21 (ubiquitin specific peptidase 21): PMID 23395819
- CCR4 (C-C motif chemokine receptor 4): PMID 21036387
- IL2RA (interleukin 2 receptor subunit alpha): PMID 21036387

Repressed targets (2):
- BRCA1 (BRCA1 DNA repair associated): PMID 23319807
- IL2 (interleukin 2): PMID 18324310

Targets, direction not stated (6):
- SATB1 (SATB homeobox 1): PMID 21743493
- IL10 (interleukin 10): PMID 24315995
- CDKN1A (cyclin dependent kinase inhibitor 1A): PMID 19276356
- ZNF205 (zinc finger protein 205): PMID 22306510
- TLR10 (toll like receptor 10): PMID 17641056
- ERBB2 (erb-b2 receptor tyrosine kinase 2): PMID 17570480

Transcription factor: FOXP3 (forkhead box P3)
